Kinase or kinase group: IKK group
Species: Homo sapiens
Database: Phospho.ELM

Substrates and sites (6):
- IKBKB (inhibitor of nuclear factor kappa B kinase subunit beta): S177 LGYAKELDQGSLCTSFVGTLQ; S181 KELDQGSLCTSFVGTLQYLAP; S670 IACSKVRGPVSGSPDSMNASR; S672 CSKVRGPVSGSPDSMNASRLS; S675 VRGPVSGSPDSMNASRLSQPG; S682 SPDSMNASRLSQPGQLMSQPS; S689 SRLSQPGQLMSQPSTASNSLP; S692 SQPGQLMSQPSTASNSLPEPA; S695 GQLMSQPSTASNSLPEPAKKS; S697 LMSQPSTASNSLPEPAKKSEE; S705 SNSLPEPAKKSEELVAEAHNL; S733 IQDTVREQDQSFTALDWSWLQ; S740 QDQSFTALDWSWLQTEEEEHS; S750 SWLQTEEEEHSCLEQAS; PMID 10779355, 10195894
- IRS1 (insulin receptor substrate 1): S268 RAMSDEFRPRSKSQSSSNCSN; S270 MSDEFRPRSKSQSSSNCSNPI; S272 DEFRPRSKSQSSSNCSNPISV; S274 FRPRSKSQSSSNCSNPISVPL; S307 VGLTRRSRTESITATSPASMV; S312 RSRTESITATSPASMVGGKPG; S341 DGEGTMSRPASVDGSPVSPST; S345 TMSRPASVDGSPVSPSTNRTH; S527 LDNRFRKRTHSAGTSPTITHQ; S531 FRKRTHSAGTSPTITHQKTPS; PMID 12351658
- IRS2 (insulin receptor substrate 2): S304 LKELFEFRPRSKSQSSGSSAT; S306 ELFEFRPRSKSQSSGSSATHP; S384 GAAAAGARPVSVAGSPLSPGP; S388 AGARPVSVAGSPLSPGPVRAP; S577 LDRGLRKRTYSLTTPARQRPV; PMID 12351658
- NFKB1 (nuclear factor kappa B subunit 1): S923 QQIDELRDSDSVCDSGVETSF; S927 ELRDSDSVCDSGVETSFRKLS; PMID 11158290, 12482991
- NFKBIA (NFKB inhibitor alpha): S32 KERLLDDRHDSGLDSMKDEEY; S36 LDDRHDSGLDSMKDEEYEQMV; PMID 10723127, 10882136, 9346484
- RELA (RELA proto-oncogene, NF-kB subunit): S536 GLLSGDEDFSSIADMDFSALL; PMID 10521409
